Mir222 (MGI:MGI:3619118)
GO-CAM causal activity model. Organism: Mus musculus.

Annotated activities:
- Mir222 acts causally upstream of or within cellular response to decreased oxygen levels [PMID 19147652]
- Mir222 acts causally upstream of or within cellular response to tumor necrosis factor [PMID 19188425]
- Mir222 acts causally upstream of or within sensory perception of sound [PMID 23646144]
- Mir222 acts causally upstream of or within response to oxygen levels [PMID 18723672]
- Mir222 acts causally upstream of or within long-term synaptic potentiation [PMID 25858512]
- Mir222 acts causally upstream of or within cellular response to amino acid stimulus (occurs in liver) [PMID 20548288]
- Mir222 acts causally upstream of or within Wnt signaling pathway (occurs in skin) [PMID 16682203]
Other statements:
- Mir222 (part of RISC complex) [PMID 23185045]